ywmF to csbD operon
Bacillus subtilis 168, SubtiWiki

Genes in order:
1. ywmF (BSU_36680): unknown
2. csbD (BSU_36670): unknown

Sigma factor: sigB
